PerR regulon
Bacillus pumilus SAFR-032, RegPrecise 3

Biological process: Oxidative stress response; Peroxide stress response
Effector: Hydrogen peroxide; Manganese ion, (Mn2+); Iron ion, (Fe2+)
Regulator family: FUR
Regulator locus tag: BPUM_0827
Regulog: PerR - Bacillales
Regulator type: Transcription factor
Regulation mode: repressor
Size: 11 genes in 6 operons
Method: comparative genomics reconstruction; positions are relative to the first gene's start codon

Regulated operons:
Operon zosA
  Sites: TGATAATTATTATCA at -179 (score 4.8); TTATAATAATTATTA at -156 (score 5.6); TGAAAATCATTATCA at -36 (score 4.5)
  zosA (BPUM_1275): Zn(2+)-translocating P-type ATPase
Operon spxA
  Sites: GTATAATCACTATAA at -91 (score 4.8); TTAGAACAATTTTAA at -65 (score 4.9)
  spxA (BPUM_1077): Transcriptional regulator
Operon ypzK
  Site: TAAAAATGTTTATAA at -85 (score 4.8)
  ypzK (BPUM_2058): GCN5-related N-acetyltransferase (GNAT) domain protein
Operon perR
  Site: TTATAAAGATTATAA at -50 (score 5.4)
  perR (BPUM_0827): Transcriptional regulator of peroxide stress response, Fur family
Operon hemA-hemX-hemC-hemD-hemB-hemL
  Sites: TTATAATCATTATAA at -79 (score 5.9); TTGTAATTATTATAA at -49 (score 5.5)
  hemA (BPUM_2458): Glutamyl-tRNA reductase (EC 1.2.1.70)
  hemX (BPUM_2457): HemX protein, negative effector of steady-state concentration of glutamyl-tRNA reductase
  hemC (BPUM_2456): Porphobilinogen deaminase (EC 2.5.1.61)
  hemD (BPUM_2455): Uroporphyrinogen-III synthase (EC 4.2.1.75)
  hemB (BPUM_2454): Delta-aminolevulinic acid dehydratase (EC 4.2.1.24)
  hemL (BPUM_2453): Glutamate-1-semialdehyde aminotransferase (EC 5.4.3.8)
Operon fur
  Sites: TTATAATCGTTATTA at -116 (score 5); TTAAAATGATTATAG at -76 (score 5.3)
  fur (BPUM_2084): Transcriptional regulator for iron transport and metabolism
